# dexmedetomidine
Type: chemical
Organism: Homo sapiens
Identifier: CHEBI:4466

Targets:
1. dexmedetomidine (chemical) up-regulates the activity of ADRA2A by chemical activation. PMID 9605427
2. dexmedetomidine (chemical) up-regulates the activity of ADRA2B by chemical activation. PMID 9605427
3. dexmedetomidine (chemical) up-regulates the activity of ADRA2C by chemical activation. PMID 9605427